Reaction: ATP + Paromomycin <-> ADP + Paromomycin phosphate (SABIO-RK)
MetaNetX Reaction: MNXR130352

Enterococcus faecalis: Phosphotransferases with an alcohol group as acceptor (EC 2.7.1), aacA-aphD (P0A0C2). Source: Prodigious substrate specificity of AAC(6')-APH(2''), an aminoglycoside antibiotic resistance determinant in enterococci and staphylococci (PMID 10021417).
  Paromomycin + ATP => ADP + Paromomycin phosphate; rate law Substrate inhibition; recombinant; pH 8; concentration(ATP) 0.001 M, kcat/Km(Paromomycin) 1.44e+05 M^-1 s^-1, Ki(Paromomycin) 7.75e-05 ± 3.61e-05 M, concentration(unknown compound) 0.02 mg/ml, Km(Paromomycin) 3.4e-06 ± 1.5e-06 M, kcat 0.49 ± 0.1 s^-1